Cadmium Chloride (part 13 of 32)
Homo sapiens, Comparative Toxicogenomics Database, MeSH D019256

- [Cadmium Chloride results in increased abundance of Cadmium] which results in increased expression of HSPA13 mRNA (PMID 35301059)
- [Cadmium Chloride results in increased abundance of Cadmium] which results in increased expression of HSPA1A mRNA (PMID 31738976)
- [Cadmium Chloride results in increased abundance of Cadmium] which results in increased expression of HSPA1B mRNA (PMID 31738976)
- [Cadmium Chloride results in increased abundance of Cadmium] which results in increased expression of HSPA1L mRNA (PMID 31738976)
- [Cadmium Chloride results in increased abundance of Cadmium] which results in increased expression of HSPA2 mRNA (PMID 35301059)
- Acetylcysteine inhibits the reaction [[Cadmium Chloride results in increased abundance of Cadmium] which results in decreased expression of HSPA5 protein] (PMID 34687772)
- [Cadmium Chloride co-treated with Cadmium] results in increased expression of HSPA5 protein (PMID 34516972)
- [Cadmium Chloride results in increased abundance of Cadmium] which results in decreased expression of HSPA5 protein (PMID 34687772)
- [Cadmium Chloride results in increased abundance of Cadmium] which results in increased expression of HSPA5 protein (PMID 33040242, 37300854)
- HSPA5 promotes the reaction [Cadmium Chloride results in increased expression of PTGS2 protein] (PMID 32783891)
- HSPA5 promotes the reaction [Cadmium Chloride results in increased expression of VEGFA protein] (PMID 32783891)
- MIR101 inhibits the reaction [Cadmium Chloride results in increased expression of HSPA5 protein] (PMID 32783891)
- Thapsigargin promotes the reaction [Cadmium Chloride results in increased expression of HSPA5 mRNA] (PMID 32783891)
- Thapsigargin promotes the reaction [Cadmium Chloride results in increased expression of HSPA5 protein] (PMID 32783891)
- [Cadmium Chloride results in increased abundance of Cadmium] which results in increased expression of HSPA6 mRNA (PMID 31738976, 34352368)
- [Cadmium Chloride results in increased abundance of Cadmium] which results in increased expression of HSPA8 protein (PMID 33040242)
- Cadmium Chloride results in increased expression of and results in increased secretion of HSPA8 protein (PMID 26259607)
- [Cadmium Chloride results in increased abundance of Cadmium] which results in decreased expression of HSPA9 protein (PMID 33040242)
- 2-bromopalmitate inhibits the reaction [[Cadmium Chloride results in increased abundance of Cadmium] which results in increased palmitoylation of HSPB1 protein] (PMID 38195004)
- [Cadmium Chloride results in increased abundance of Cadmium] which results in increased palmitoylation of HSPB1 protein (PMID 38195004)
- [Cadmium Chloride results in increased abundance of Cadmium] which results in decreased expression of HSPB2 mRNA (PMID 35301059)
- HSPB3 inhibits the reaction [Cadmium Chloride results in increased metabolism of VIM protein] (PMID 16264267)
- [Cadmium Chloride results in increased abundance of Cadmium] which results in decreased expression of HSPB6 mRNA (PMID 35301059)
- [Cadmium Chloride results in increased abundance of Cadmium] which results in decreased expression of HSPD1 protein (PMID 32142837)
- [Cadmium Chloride results in increased abundance of Cadmium] which results in increased expression of HSPG2 mRNA (PMID 35301059)
- 2-bromopalmitate inhibits the reaction [[Cadmium Chloride results in increased abundance of Cadmium] which results in increased palmitoylation of HSPH1 protein] (PMID 38195004)
- [Cadmium Chloride results in increased abundance of Cadmium] which results in increased palmitoylation of HSPH1 protein (PMID 38195004)
- [Cadmium Chloride results in increased abundance of Cadmium] which results in decreased expression of HTR1F mRNA (PMID 35301059)
- 2-bromopalmitate inhibits the reaction [[Cadmium Chloride results in increased abundance of Cadmium] which results in increased palmitoylation of HUWE1 protein] (PMID 38195004)
- [Cadmium Chloride results in increased abundance of Cadmium] which results in increased palmitoylation of HUWE1 protein (PMID 38195004)
- [Cadmium Chloride results in increased abundance of Cadmium] which results in increased expression of HYCC1 mRNA (PMID 35301059)
- [Cadmium Chloride results in increased abundance of Cadmium] which results in decreased expression of HYOU1 protein (PMID 33040242)
- [Cadmium Chloride results in increased abundance of Cadmium] which results in increased expression of HYPK mRNA (PMID 35301059)
- [Cadmium Chloride results in increased abundance of Cadmium] which results in decreased expression of ICAM1 mRNA (PMID 30478740)
- [Cadmium Chloride results in increased abundance of Cadmium] which results in increased expression of ICE2 mRNA (PMID 35301059)
- [sodium arsenite co-treated with Cadmium Chloride co-treated with chromic oxide co-treated with chromous chloride co-treated with lead acetate] results in decreased expression of ID1 mRNA (PMID 12634122)
- [Cadmium Chloride results in increased abundance of Cadmium] which results in decreased expression of ID2 mRNA (PMID 35301059)
- [sodium arsenite co-treated with Cadmium Chloride co-treated with chromic oxide co-treated with chromous chloride co-treated with lead acetate] results in decreased expression of ID2 mRNA (PMID 12634122)
- [Cadmium Chloride results in increased abundance of Cadmium] which results in increased expression of IDE mRNA (PMID 35301059)
- 2-bromopalmitate inhibits the reaction [[Cadmium Chloride results in increased abundance of Cadmium] which results in increased palmitoylation of IDH2 protein] (PMID 38195004)
- [Cadmium Chloride results in increased abundance of Cadmium] which results in increased palmitoylation of IDH2 protein (PMID 38195004)
- [Cadmium Chloride results in increased abundance of Cadmium] which results in decreased expression of IDUA mRNA (PMID 35301059)
- [Cadmium Chloride results in increased abundance of Cadmium] which results in decreased expression of IER3 mRNA (PMID 35301059)
- [Cadmium Chloride results in increased abundance of Cadmium] which results in decreased expression of IFI27 mRNA (PMID 35301059)
- [Cadmium Chloride results in increased abundance of Cadmium] which results in decreased expression of IFI44L mRNA (PMID 35301059)
- [Cadmium Chloride results in increased abundance of Cadmium] which results in decreased expression of IFNA16 mRNA (PMID 35301059)
- [Cadmium Chloride results in increased abundance of Cadmium] which results in decreased expression of IFNA21 mRNA (PMID 35301059)
- [Cadmium Chloride results in increased abundance of Cadmium] which results in decreased expression of IFNA6 mRNA (PMID 35301059)
- [Cadmium Chloride results in increased abundance of Cadmium] which results in decreased expression of IFNA8 mRNA (PMID 35301059)
- Acetylcysteine inhibits the reaction [Cadmium Chloride results in increased expression of IFNG protein] (PMID 26138014)
- Cadmium Chloride inhibits the reaction [IFNG protein results in increased phosphorylation of STAT1 protein] (PMID 16843830)
- Cadmium Chloride inhibits the reaction [[IL1B protein co-treated with TNF protein co-treated with IFNG protein] results in increased activity of NOS2 protein] (PMID 11076874)
- [Cadmium Chloride results in increased abundance of Cadmium] which results in decreased expression of IFNL2 mRNA (PMID 35301059)
- [Cadmium Chloride results in increased abundance of Cadmium] which results in increased expression of IFRD1 mRNA (PMID 31738976)
- [Cadmium Chloride results in increased abundance of Cadmium] which results in increased expression of IFT43 mRNA (PMID 35301059)
- Acetylcysteine inhibits the reaction [Cadmium Chloride results in increased expression of IGF1 protein] (PMID 26138014)
- [Cadmium Chloride results in increased abundance of Cadmium] which results in decreased expression of IGF1 mRNA (PMID 35301059)
- [Cadmium Chloride results in increased abundance of Cadmium] which results in decreased expression of IGF1R mRNA (PMID 35301059)
- NOTCH1 protein affects the reaction [Cadmium Chloride results in increased phosphorylation of IGF1R protein] (PMID 28302721)
- [Cadmium Chloride results in increased abundance of Cadmium] which results in decreased expression of IGF2 mRNA (PMID 35301059)
- Acetylcysteine inhibits the reaction [Cadmium Chloride results in increased expression of IGFBP1 protein] (PMID 26138014)
- Acetylcysteine inhibits the reaction [Cadmium Chloride results in decreased expression of IGFBP2 protein] (PMID 26138014)
- [Cadmium Chloride results in increased abundance of Cadmium] which results in decreased expression of IGFBP2 mRNA (PMID 29741670)
- [Cadmium Chloride results in increased abundance of Cadmium] which results in increased expression of IGFBP3 mRNA (PMID 29741670)
- Acetylcysteine inhibits the reaction [Cadmium Chloride results in decreased secretion of IGFBP4 protein] (PMID 26138014)
- [sodium arsenite co-treated with Cadmium Chloride co-treated with chromic oxide co-treated with chromous chloride co-treated with lead acetate] results in decreased expression of IGFBP7 mRNA (PMID 12634122)
- [Cadmium Chloride results in increased abundance of Cadmium] which results in decreased expression of IGSF6 mRNA (PMID 35301059)
- [Cadmium Chloride results in increased abundance of Cadmium] which results in decreased expression of IHO1 mRNA (PMID 35301059)
- 2-bromopalmitate inhibits the reaction [[Cadmium Chloride results in increased abundance of Cadmium] which results in increased palmitoylation of IKBIP protein] (PMID 38195004)
- [Cadmium Chloride results in increased abundance of Cadmium] which results in increased expression of IKBIP mRNA (PMID 35301059)
- [Cadmium Chloride results in increased abundance of Cadmium] which results in increased palmitoylation of IKBIP protein (PMID 38195004)
- [Cadmium Chloride results in increased abundance of Cadmium] which results in increased expression of IKBKG mRNA (PMID 35301059)
- [Cadmium Chloride results in increased abundance of Cadmium] which results in increased expression of IKZF1 mRNA (PMID 35301059)
- Acetylcysteine inhibits the reaction [Cadmium Chloride results in increased expression of IL10 protein] (PMID 26138014)
- [Cadmium Chloride results in increased abundance of Cadmium] which results in decreased expression of IL10 mRNA (PMID 32917723, 35301059)
- MitoTEMPO inhibits the reaction [[Cadmium Chloride results in increased abundance of Cadmium] which results in decreased expression of IL10 mRNA] (PMID 32917723)
- PPARG protein inhibits the reaction [[Cadmium Chloride results in increased abundance of Cadmium] which results in decreased expression of IL10 mRNA] (PMID 32917723)
- [Cadmium Chloride results in increased abundance of Cadmium] which results in decreased expression of IL12A mRNA (PMID 35301059)
- Cadmium Chloride inhibits the reaction [lipopolysaccharide, E coli O55-B5 results in increased secretion of IL12B protein] (PMID 36416909)
- [Cadmium Chloride results in increased abundance of Cadmium] which results in decreased expression of IL12RB2 mRNA (PMID 35301059)
- Acetylcysteine inhibits the reaction [Cadmium Chloride results in increased expression of and results in increased secretion of IL13 protein] (PMID 26138014)
- Cadmium Chloride results in increased expression of and results in increased secretion of IL13 protein (PMID 26138014)
- TNF affects the reaction [Cadmium Chloride results in increased expression of IL13RA2 mRNA] (PMID 18560533)
- Acetylcysteine inhibits the reaction [Cadmium Chloride results in increased expression of IL15 protein] (PMID 26138014)
- [Cadmium Chloride results in increased abundance of Cadmium] which results in decreased expression of IL15RA mRNA (PMID 35301059)
- Acetylcysteine inhibits the reaction [Cadmium Chloride results in increased expression of IL16 protein] (PMID 26138014)
- [Cadmium Chloride results in increased abundance of Cadmium] which results in decreased expression of IL17RD mRNA (PMID 35301059)
- 7-methyl-5-(1-((3-(trifluoromethyl)phenyl)acetyl)-2,3-dihydro-1H-indol-5-yl)-7H-pyrrolo(2,3-d)pyrimidin-4-amine inhibits the reaction [[Cadmium Chloride results in increased abundance of Cadmium] which results in increased expression of IL18 mRNA] (PMID 37300869)
- Acetylcysteine inhibits the reaction [[Cadmium Chloride results in increased abundance of Cadmium] which results in increased expression of IL18 mRNA] (PMID 37300869)
- Acetylcysteine inhibits the reaction [[Cadmium Chloride results in increased abundance of Cadmium] which results in increased expression of IL18 protein] (PMID 34510229)
- Acetylcysteine inhibits the reaction [[Cadmium Chloride results in increased abundance of Cadmium] which results in increased secretion of IL18 protein] (PMID 34510229)
- [Cadmium Chloride results in increased abundance of Cadmium] which results in increased expression of IL18 mRNA (PMID 34510229, 37300869)
- [Cadmium Chloride results in increased abundance of Cadmium] which results in increased expression of IL18 protein (PMID 34510229)
- [Cadmium Chloride results in increased abundance of Cadmium] which results in increased secretion of IL18 protein (PMID 34510229)
- NLRP3 protein affects the reaction [[Cadmium Chloride results in increased abundance of Cadmium] which results in increased expression of IL18 mRNA] (PMID 34510229)
- NLRP3 protein affects the reaction [[Cadmium Chloride results in increased abundance of Cadmium] which results in increased secretion of IL18 protein] (PMID 34510229)
- NLRP3 protein affects the reaction [Cadmium Chloride results in increased expression of IL18 mRNA] (PMID 30796460)
- STF 083010 inhibits the reaction [Cadmium Chloride results in increased expression of IL18 mRNA] (PMID 30796460)
- [Cadmium Chloride results in increased abundance of Cadmium] which results in decreased expression of IL19 mRNA (PMID 35301059)
- Acetylcysteine inhibits the reaction [Cadmium Chloride results in increased expression of IL1A protein] (PMID 26138014)
- 7-methyl-5-(1-((3-(trifluoromethyl)phenyl)acetyl)-2,3-dihydro-1H-indol-5-yl)-7H-pyrrolo(2,3-d)pyrimidin-4-amine inhibits the reaction [[Cadmium Chloride results in increased abundance of Cadmium] which results in increased expression of IL1B mRNA] (PMID 37300869)
- Acetylcysteine inhibits the reaction [[Cadmium Chloride co-treated with Lipopolysaccharides] results in increased cleavage of IL1B protein] (PMID 26809137)
- Acetylcysteine inhibits the reaction [[Cadmium Chloride results in increased abundance of Cadmium] which results in increased expression of IL1B mRNA] (PMID 37300869)
- Acetylcysteine inhibits the reaction [[Cadmium Chloride results in increased abundance of Cadmium] which results in increased expression of IL1B protein] (PMID 34510229)
- Acetylcysteine inhibits the reaction [[Cadmium Chloride results in increased abundance of Cadmium] which results in increased secretion of IL1B protein] (PMID 34510229)
- Acetylcysteine inhibits the reaction [Cadmium Chloride results in increased secretion of IL1B protein] (PMID 26138014)
- [Cadmium Chloride co-treated with Lipopolysaccharides] results in increased cleavage of IL1B protein (PMID 26809137)
- [Cadmium Chloride co-treated with Lipopolysaccharides] results in increased expression of IL1B mRNA (PMID 26809137)
- Cadmium Chloride inhibits the reaction [Lipopolysaccharides results in increased expression of IL1B mRNA] (PMID 9138684)
- [Cadmium Chloride results in increased abundance of Cadmium] promotes the reaction [Palmitic Acid results in increased expression of IL1B mRNA] (PMID 39296152)
- [Cadmium Chloride results in increased abundance of Cadmium] which results in increased expression of IL1B mRNA (PMID 34510229, 35301059, 37300869)
- [Cadmium Chloride results in increased abundance of Cadmium] which results in increased expression of IL1B protein (PMID 34510229)
- [Cadmium Chloride results in increased abundance of Cadmium] which results in increased secretion of IL1B protein (PMID 34510229)
- Cadmium Chloride results in increased expression of and results in increased secretion of IL1B protein (PMID 30572105)
- MitoTEMPO inhibits the reaction [[Cadmium Chloride co-treated with Lipopolysaccharides] results in increased cleavage of IL1B protein] (PMID 26809137)
- neoisoliquiritin inhibits the reaction [Cadmium Chloride results in increased cleavage of IL1B protein] (PMID 38401882)
- neoisoliquiritin inhibits the reaction [Cadmium Chloride results in increased expression of IL1B mRNA] (PMID 38401882)
- NLRP3 protein affects the reaction [[Cadmium Chloride results in increased abundance of Cadmium] which results in increased expression of and results in increased secretion of IL1B protein] (PMID 34510229)
- NLRP3 protein affects the reaction [[Cadmium Chloride results in increased abundance of Cadmium] which results in increased expression of IL1B mRNA] (PMID 34510229)
- NLRP3 protein affects the reaction [Cadmium Chloride results in increased cleavage of IL1B protein] (PMID 30796460)
- NLRP3 protein affects the reaction [Cadmium Chloride results in increased expression of IL1B mRNA] (PMID 30796460)
- NLRP3 protein promotes the reaction [[Cadmium Chloride co-treated with Lipopolysaccharides] results in increased cleavage of IL1B protein] (PMID 26809137)
- SIRT1 protein inhibits the reaction [Cadmium Chloride results in increased cleavage of IL1B protein] (PMID 30796460)
- STF 083010 inhibits the reaction [Cadmium Chloride results in increased cleavage of IL1B protein] (PMID 30796460)
- STF 083010 inhibits the reaction [Cadmium Chloride results in increased expression of IL1B mRNA] (PMID 30796460)
- tyrosyl-valyl-alanyl-aspartic acid fluoromethyl ketone analog inhibits the reaction [[Cadmium Chloride co-treated with Lipopolysaccharides] results in increased cleavage of IL1B protein] (PMID 26809137)
- tyrosyl-valyl-alanyl-aspartic acid fluoromethyl ketone analog inhibits the reaction [Cadmium Chloride results in increased cleavage of IL1B protein] (PMID 30796460)
- XBP1 protein alternative form inhibits the reaction [SIRT1 protein inhibits the reaction [Cadmium Chloride results in increased cleavage of IL1B protein]] (PMID 30796460)
- [Cadmium Chloride results in increased abundance of Cadmium] which results in decreased expression of IL1RL2 mRNA (PMID 35301059)
- [Cadmium Chloride results in increased abundance of Cadmium] which results in decreased expression of IL22RA2 mRNA (PMID 35301059)
- TNF affects the reaction [Cadmium Chloride results in increased expression of IL24 mRNA] (PMID 18560533)
- [Cadmium Chloride results in increased abundance of Cadmium] which results in increased expression of IL26 mRNA (PMID 35301059)
- Acetylcysteine inhibits the reaction [Cadmium Chloride results in increased expression of IL3 protein] (PMID 26138014)
- [Cadmium Chloride results in increased abundance of Cadmium] which results in decreased expression of IL31RA mRNA (PMID 35301059)
- [Cadmium Chloride results in increased abundance of Cadmium] which results in increased expression of IL33 mRNA (PMID 31738976)
- Acetylcysteine inhibits the reaction [Cadmium Chloride results in increased expression of IL4 protein] (PMID 26138014)
- Acetylcysteine inhibits the reaction [Cadmium Chloride results in increased expression of and results in increased secretion of IL5 protein] (PMID 26138014)
- Cadmium Chloride results in increased expression of and results in increased secretion of IL5 protein (PMID 26138014)
- 4-(2-phenyl-5,7-bis(trifluoromethyl)pyrazolo(1,5-a)pyrimidin-3-yl)phenol inhibits the reaction [[Cadmium Chloride results in increased abundance of Cadmium] which results in increased expression of IL6 mRNA] (PMID 30478740)
- 6-anilino-5,8-quinolinedione inhibits the reaction [Cadmium Chloride results in increased expression of and results in increased secretion of IL6 protein] (PMID 35122928)
- Acetylcysteine inhibits the reaction [Cadmium Chloride results in increased expression of and results in increased secretion of IL6 protein] (PMID 35122928)
- BAY 11-7085 inhibits the reaction [Cadmium Chloride results in increased expression of and results in increased secretion of IL6 protein] (PMID 35122928)
- [Cadmium Chloride co-treated with Lipopolysaccharides] results in increased expression of IL6 mRNA (PMID 26809137)
- [Cadmium Chloride results in increased abundance of Cadmium] which affects the expression of IL6 mRNA (PMID 36602393)
- [[Cadmium Chloride results in increased abundance of Cadmium] which co-treated with Palmitic Acid] results in increased expression of IL6 mRNA (PMID 39296152)
- [Cadmium Chloride results in increased abundance of Cadmium] which results in decreased expression of IL6 mRNA (PMID 35301059)
- [Cadmium Chloride results in increased abundance of Cadmium] which results in increased expression of IL6 mRNA (PMID 30478740, 36602393)
- Cadmium Chloride results in increased expression of and results in increased secretion of IL6 protein (PMID 35122928)
- KT 5823 inhibits the reaction [Cadmium Chloride results in increased expression of and results in increased secretion of IL6 protein] (PMID 35122928)
- plumbagin inhibits the reaction [Cadmium Chloride results in increased expression of IL6 mRNA] (PMID 40022690)
- plumbagin inhibits the reaction [Cadmium Chloride results in increased expression of IL6 protein] (PMID 40022690)
- pyrazolanthrone inhibits the reaction [Cadmium Chloride results in increased expression of and results in increased secretion of IL6 protein] (PMID 35122928)
- SB 203580 inhibits the reaction [[Cadmium Chloride results in increased abundance of Cadmium] which results in increased expression of IL6 mRNA] (PMID 30478740)
- SB 203580 inhibits the reaction [Cadmium Chloride results in increased expression of and results in increased secretion of IL6 protein] (PMID 35122928)
- SC 514 inhibits the reaction [Cadmium Chloride results in increased expression of IL6 mRNA] (PMID 28288823)
- sulforaphane inhibits the reaction [Cadmium Chloride results in increased expression of and results in increased secretion of IL6 protein] (PMID 35122928)
- tin protoporphyrin IX inhibits the reaction [Cadmium Chloride results in increased expression of and results in increased secretion of IL6 protein] (PMID 35122928)
- U 0126 inhibits the reaction [Cadmium Chloride results in increased expression of and results in increased secretion of IL6 protein] (PMID 35122928)
- U 0126 inhibits the reaction [Cadmium Chloride results in increased expression of IL6 mRNA] (PMID 28288823)
- [Cadmium Chloride results in increased abundance of Cadmium] which results in increased expression of ILF3 mRNA (PMID 35301059)
- [Cadmium Chloride results in increased abundance of Cadmium] which results in increased expression of ILRUN mRNA (PMID 35301059)
- Cadmium Chloride results in decreased expression of and results in increased methylation of IMP3 mRNA (PMID 33830842)
- [Cadmium Chloride results in increased abundance of Cadmium] which results in decreased expression of INF2 mRNA (PMID 35301059)
- [Cadmium Chloride results in increased abundance of Cadmium] which results in increased expression of ING3 mRNA (PMID 35301059)
- [Cadmium Chloride results in increased abundance of Cadmium] which results in increased expression of and results in decreased secretion of INHBA protein (PMID 30804470)
- [Cadmium Chloride results in increased abundance of Cadmium] which results in increased expression of INHBA mRNA (PMID 30804470)
- [Cadmium Chloride results in increased abundance of Cadmium] which results in decreased expression of INKA2 mRNA (PMID 35301059)
- [Cadmium Chloride results in increased abundance of Cadmium] which results in decreased expression of INO80D mRNA (PMID 35301059)
- [Cadmium Chloride results in increased abundance of Cadmium] which results in decreased expression of INPP5D mRNA (PMID 35301059)
- Cadmium Chloride promotes the reaction [Glucose results in increased secretion of INS protein] (PMID 35457000)
- [Cadmium Chloride results in increased abundance of Cadmium] inhibits the reaction [Glucose results in increased secretion of INS protein] (PMID 31555879)
- [Cadmium Chloride results in increased abundance of Cadmium] which results in increased expression of INSIG2 mRNA (PMID 35301059)
- [Cadmium Chloride results in increased abundance of Cadmium] which results in decreased expression of INSL3 mRNA (PMID 35301059)
- [Cadmium Chloride results in increased abundance of Cadmium] which results in increased expression of INTU mRNA (PMID 35301059)
- [Cadmium Chloride results in increased abundance of Cadmium] which results in decreased expression of INVS mRNA (PMID 35301059)
- 2-bromopalmitate inhibits the reaction [[Cadmium Chloride results in increased abundance of Cadmium] which results in increased palmitoylation of IPO7 protein] (PMID 38195004)
- [Cadmium Chloride results in increased abundance of Cadmium] which results in increased palmitoylation of IPO7 protein (PMID 38195004)
- [Cadmium Chloride results in increased abundance of Cadmium] which results in increased expression of IPP mRNA (PMID 35301059)
- [Cadmium Chloride results in increased abundance of Cadmium] which results in decreased expression of IQCF4P mRNA (PMID 35301059)
- [Cadmium Chloride results in increased abundance of Cadmium] which results in decreased expression of IQCN mRNA (PMID 35301059)
- [Cadmium Chloride results in increased abundance of Cadmium] which results in decreased expression of IRAG2 mRNA (PMID 35301059)
- [Cadmium Chloride results in increased abundance of Cadmium] which results in increased expression of IRAK1 mRNA (PMID 35301059)
- [Cadmium Chloride results in increased abundance of Cadmium] which results in increased expression of IREB2 mRNA (PMID 35301059)
- [Cadmium Chloride results in increased abundance of Cadmium] which results in increased ubiquitination of IRF3 protein (PMID 33040242)
- [Cadmium Chloride results in increased abundance of Cadmium] which results in decreased expression of IRF6 mRNA (PMID 29741670)
- [Cadmium Chloride results in increased abundance of Cadmium] inhibits the reaction [Palmitic Acid results in increased phosphorylation of IRS1 protein] (PMID 39296152)
- [Cadmium Chloride results in increased abundance of Cadmium] which results in decreased expression of IRS2 mRNA (PMID 35301059)
- [Cadmium Chloride results in increased abundance of Cadmium] which results in decreased expression of ISL1 mRNA (PMID 35301059)
- [Cadmium Chloride results in increased abundance of Cadmium] which results in decreased expression of ISX mRNA (PMID 35301059)
- [Cadmium Chloride results in increased abundance of Cadmium] which results in increased expression of ITGA4 mRNA (PMID 35301059)
- 2-bromopalmitate inhibits the reaction [[Cadmium Chloride results in increased abundance of Cadmium] which results in increased palmitoylation of ITGA5 protein] (PMID 38195004)
- [Cadmium Chloride results in increased abundance of Cadmium] which results in decreased expression of ITGA5 mRNA (PMID 29741670)
- [Cadmium Chloride results in increased abundance of Cadmium] which results in increased palmitoylation of ITGA5 protein (PMID 38195004)
- [Cadmium Chloride results in increased abundance of Cadmium] which results in increased expression of ITGA7 mRNA (PMID 35301059)
- [Cadmium Chloride results in increased abundance of Cadmium] which results in decreased expression of ITGAD mRNA (PMID 35301059)
- [Cadmium Chloride results in increased abundance of Cadmium] which results in decreased expression of ITGAM mRNA (PMID 35301059)
- 2-bromopalmitate inhibits the reaction [[Cadmium Chloride results in increased abundance of Cadmium] which results in increased palmitoylation of ITGAV protein] (PMID 38195004)
- [Cadmium Chloride results in increased abundance of Cadmium] which results in increased palmitoylation of ITGAV protein (PMID 38195004)
- [Cadmium Chloride results in increased abundance of Cadmium] which affects the expression of ITGB1 protein (PMID 33040242)
- UCHL1 protein affects the reaction [[Cadmium Chloride results in increased abundance of Cadmium] which affects the expression of ITGB1 protein] (PMID 33040242)
- [Cadmium Chloride results in increased abundance of Cadmium] which results in increased expression of ITGB1BP1 mRNA (PMID 35301059)
- [Cadmium Chloride results in increased abundance of Cadmium] which results in decreased expression of ITGB4 mRNA (PMID 35301059)
- [sodium arsenite co-treated with Cadmium Chloride co-treated with chromic oxide co-treated with chromous chloride co-treated with lead acetate] results in increased expression of ITGB4 mRNA (PMID 12634122)
- [Cadmium Chloride results in increased abundance of Cadmium] which results in decreased expression of ITGB6 mRNA (PMID 35301059)
- 2-bromopalmitate inhibits the reaction [[Cadmium Chloride results in increased abundance of Cadmium] which results in increased palmitoylation of ITM2C protein] (PMID 38195004)
- [Cadmium Chloride results in increased abundance of Cadmium] which results in increased palmitoylation of ITM2C protein (PMID 38195004)
- [Cadmium Chloride results in increased abundance of Cadmium] which results in increased expression of ITPA mRNA (PMID 35301059)
- [Cadmium Chloride results in increased abundance of Cadmium] which results in increased expression of ITPR2 mRNA (PMID 35301059)
